Pathway figure: Hypertension is associated with elevated chemokine levels
Paper: Chemokine receptors in vascular biology: a review of current evidence, implications, and therapeutic targets for hypertension. Luis Henrique Oliveira de Moraes, et al. Clin Sci (Lond). 2025 Aug;139(16). PMC12493178, F1

Caption: Chemokines signal through G protein–coupled receptors (Gαi or Gαq), which are expressed in key organs involved in blood pressure regulation. Through this canonical pathway, chemokines exert direct effects on the vasculature, kidneys, and brain. In addition to driving immune activation, these effects contribute to cardiovascular dysfunction and hypertension. DAG, diacylglycerol; IP3, inositol trisphosphate; JAK, Janus kinase; MAPK, mitogen-activated protein kinase; PI3K, phosphoinositide 3-kinase; PIP2, phosphatidylinositol 4,5-bisphosphate; PLCγ, phospholipase C γ; Rac, ras-related C3 botulinum toxin substrate GTPase; RhoA, ras homolog family member A; STAT, signal transducer and activator of transcription
